# oligo-alginate lyase
KEGG ortholog K20525
Symbol: alg17C
EC: 4.2.2.26

Functional classification:
KEGG Orthology (KO) > Not Included in Pathway or Brite > Unclassified: metabolism > Enzymes with EC numbers
Enzymes > 4. Lyases > 4.2  Carbon-oxygen lyases > 4.2.2  Acting on polysaccharides > 4.2.2.26  oligo-alginate lyase

References:
Kim HT et al. Depolymerization of alginate into a monomeric sugar acid using Alg17C, an exo-oligoalginate lyase cloned from Saccharophagus degradans 2-40. Appl Microbiol Biotechnol 93:2233-9 (2012) doi:10.1007/s00253-012-3882-x
